Relations of Homo sapiens PTPRG in Comparative Toxicogenomics Database, through Pathway Commons

PTPRG is affected by 17beta-estradiol [PMID 16849584]; 5-aza-2'-deoxycytidine [PMID 17963294]; Aflatoxin B2 alpha [PMID 30157460]; Arsenic [PMID 25304211]; FR900359 [PMID 37730182]; N(alpha)-methyl-L-tryptophan [PMID 31054353]; N-methyl-N'-nitro-N-nitrosoguanidine [PMID 12634122]; Resveratrol [PMID 16624241]; afimoxifene [PMID 16849584]; aflatoxin B1 [PMID 27153756, 30157460]; all-trans-retinoic acid [PMID 21934132]; aristolochic acid A [PMID 33212167]; benzo[a]pyrene [PMID 15894712, 19770486, 20106945, 21632981, 21715664, 22316170 and 1 more]; bisphenol A [PMID 28505145, 31601247]; cadmium atom [PMID 29741670, 35301059]; cisplatin [PMID 21151649, 22023808, 25270620, 27392435]; cobalt dichloride [PMID 19320972]; cyclosporin A [PMID 25562108]; dexamethasone [PMID 25047013]; doxorubicin [PMID 29803840]; fonofos [PMID 22847954]; fulvestrant [PMID 16849584, 31601247]; gold molecular entity [PMID 34973136]; irinotecan [PMID 18927307]; isotretinoin [PMID 20436886].
PTPRG is affected by ivermectin [PMID 32959892]; lead(0) [PMID 28903495]; leflunomide [PMID 24136188, 28988120]; melphalan [PMID 22363485]; methylmercury chloride [PMID 28001369]; nickel sulfate [PMID 22714537]; niclosamide [PMID 36318118]; parathion [PMID 22847954]; potassium chromate [PMID 22714537]; quercetin [PMID 21632981]; ribonucleotide; sodium arsenite [PMID 22714537, 28589171, 34032870]; sunitinib [PMID 31533062]; terbufos [PMID 22847954]; titanium dioxide [PMID 34973136]; valproic acid [PMID 23179753, 25979313]; zoledronic acid [PMID 24714768].